marinoloyl-CoA C (cpd33016) in ModelSEED biochemistry

formula C46H72N7O23P3S, charge -4, mass 1300.25; SMILES C/C(=C\C(=O)OCCCCCCCC(=O)SCCNC(=O)CCNC(=O)[C@H](O)C(C)(C)COP(=O)([O-])OP(=O)([O-])OC[C@H]1O[C@@H](n2cnc3c(N)ncnc32)[C@H](O)[C@@H]1OP(=O)([O-])[O-])C[C@@H]1OC[C@H](C/C=C/[C@@H](C)[C@H](C)O)[C@@H](O)[C@H]1O; InChIKey GTZVPCXLFKVDJU-BPAGBPQKSA-J

MetaCyc CPD-18979; ChEBI 142976

Formed in:
- ATP + CoA + marinolic acid C <=> PPi + AMP + marinoloyl-CoA C (rxn48268)
Consumed in:
- marinoloyl-CoA C + 6-amino-4H-[1,2]dithiolo[4,3-b]pyrrol-5-one => CoA + thiomarinol C (rxn43264)